# RHO1 GDP-GTP exchange protein 2 (ROM2, UniProt P51862)

Organism: Saccharomyces cerevisiae S288C

## Function
Guanine nucleotide exchange factor (GEF) for Rho1p and Rho2p; mutations are synthetically lethal with mutations in rom1, which also encodes a GEF; Rom2p localization to the bud surface is dependent on Ack1p; ROM2 has a paralog, ROM1, that arose from the whole genome duplication. - Yeast Genome

## Regulation
Protein SLG1 activates (+) RHO1 GDP-GTP exchange protein 2
Cell wall integrity and stress response component 2 activates (+) RHO1 GDP-GTP exchange protein 2
Cell wall integrity and stress response component 3 activates (+) RHO1 GDP-GTP exchange protein 2
Protein MTL1 activates (+) RHO1 GDP-GTP exchange protein 2
Cell wall integrity sensor MID2 activates (+) RHO1 GDP-GTP exchange protein 2
RHO1 GDP-GTP exchange protein 2 activates (+) GTP-binding protein RHO1